superpathway of sulfur amino acid biosynthesis (Saccharomyces cerevisiae)
Organism: Saccharomyces cerevisiae S288C
Type: Gene Ontology causal activity model
Gene products: CPX-3163, CYS3, CYS4, HOM2, HOM3, HOM6, MET14, MET16, MET17, MET2, MET3, MET6, MET7, SAM1, SAM2, STR2, STR3

Activities:
1. tetrahydrofolylpolyglutamate synthase activity, enabled by MET7 [automatically integrated combinatorial: GO_REF:0000123]
   L-glutamate(1-) + ATP(4-) + 5-methyltetrahydrofolate => hydrogenphosphate + ADP(3-) + 5-methyltetrahydrofolate [GO_REF:0000123]
   occurs in: cytosol [GO_REF:0000123]
   part of: sulfur amino acid biosynthetic process [GO_REF:0000123]
   is causally upstream of step 15 (MET6 5-methyltetrahydropteroyltriglutamate-homocysteine S-methyltransferase activity) [automatically integrated combinatorial: GO_REF:0000123]

2. sulfate adenylyltransferase (ATP) activity, enabled by MET3 [automatically integrated combinatorial: GO_REF:0000123]
   hydron + sulfate + ATP(4-) => diphosphoric acid + 5'-adenylyl sulfate(2-) [GO_REF:0000123]
   occurs in: cytosol [GO_REF:0000123]
   part of: sulfur amino acid biosynthetic process [GO_REF:0000123]

3. adenylylsulfate kinase activity, enabled by MET14 [automatically integrated combinatorial: GO_REF:0000123]
   ATP(4-) + 5'-adenylyl sulfate(2-) => hydron + ADP(3-) + 3'-phosphonato-5'-adenylyl sulfate(4-) [GO_REF:0000123]
   occurs in: cytosol [GO_REF:0000123]
   part of: sulfur amino acid biosynthetic process [GO_REF:0000123]

4. phosphoadenylyl-sulfate reductase (thioredoxin) activity, enabled by MET16 [automatically integrated combinatorial: GO_REF:0000123]
   3'-phosphonato-5'-adenylyl sulfate(4-) + thioredoxin dithiol => hydron + sulfite + adenosine 3',5'-bismonophosphate(4-) + thioredoxin disulfide [GO_REF:0000123]
   occurs in: cytosol [GO_REF:0000123]
   part of: sulfur amino acid biosynthetic process [GO_REF:0000123]

5. sulfite reductase (NADPH) activity, enabled by CPX-3163 [automatically integrated combinatorial: GO_REF:0000123]
   hydron + sulfite + NADPH(4-) => water + hydrogen sulfide + NADP(3-) [GO_REF:0000123]
   occurs in: cytosol [GO_REF:0000123]
   part of: sulfur amino acid biosynthetic process [GO_REF:0000123]

6. aspartate kinase activity, enabled by HOM3 [automatically integrated combinatorial: GO_REF:0000123]
   L-aspartate(1-) + ATP(4-) => ADP(3-) + 4-phosphonato-L-aspartic acid(2-) [GO_REF:0000123]
   occurs in: cytosol [GO_REF:0000123]
   part of: sulfur amino acid biosynthetic process [GO_REF:0000123]

7. aspartate-semialdehyde dehydrogenase (NADP+) activity, enabled by HOM2 [automatically integrated combinatorial: GO_REF:0000123]
   hydron + 4-phosphonato-L-aspartic acid(2-) + NADPH(4-) => hydrogenphosphate + L-aspartic acid 4-semialdehyde zwitterion + NADP(3-) [GO_REF:0000123]
   occurs in: cytosol [GO_REF:0000123]
   part of: sulfur amino acid biosynthetic process [GO_REF:0000123]

8. homoserine dehydrogenase activity, enabled by HOM6 [automatically integrated combinatorial: GO_REF:0000123]
   NAD(P)H + hydron + L-aspartic acid 4-semialdehyde zwitterion => NAD(P)(+) + L-homoserine zwitterion [GO_REF:0000123]
   occurs in: cytosol [GO_REF:0000123]
   part of: sulfur amino acid biosynthetic process [GO_REF:0000123]

9. homoserine O-acetyltransferase activity, enabled by MET2 [automatically integrated combinatorial: GO_REF:0000123]
   acetyl-CoA(4-) + L-homoserine zwitterion => coenzyme A(4-) + O-acetyl-L-homoserine zwitterion [GO_REF:0000123]
   occurs in: cytosol [GO_REF:0000123]
   part of: sulfur amino acid biosynthetic process [GO_REF:0000123]

10. O-acetylhomoserine aminocarboxypropyltransferase activity, enabled by MET17 [automatically integrated combinatorial: GO_REF:0000123]
   hydrogen sulfide + O-acetyl-L-homoserine zwitterion => hydron + acetate + L-homocysteine zwitterion [GO_REF:0000123]
   occurs in: cytosol [GO_REF:0000123]
   part of: sulfur amino acid biosynthetic process [GO_REF:0000123]

11. cystathionine beta-synthase activity, enabled by CYS4 [automatically integrated combinatorial: GO_REF:0000123]
   L-serine zwitterion + L-homocysteine zwitterion => water + L-cystathionine dizwitterion [GO_REF:0000123]
   occurs in: cytosol [GO_REF:0000123]
   part of: sulfur amino acid biosynthetic process [GO_REF:0000123]

12. cystathionine gamma-lyase activity, enabled by CYS3 [automatically integrated combinatorial: GO_REF:0000123]
   water + L-cystathionine dizwitterion => ammonia + 2-oxobutanoate + L-cysteine zwitterion [GO_REF:0000123]
   occurs in: cytosol [GO_REF:0000123]
   part of: sulfur amino acid biosynthetic process [GO_REF:0000123]

13. cystathionine gamma-synthase activity, enabled by STR2 [automatically integrated combinatorial: GO_REF:0000123]
   L-cysteine zwitterion + O-acetyl-L-homoserine zwitterion => acetate + L-cystathionine dizwitterion [GO_REF:0000123]
   occurs in: cytosol [GO_REF:0000123]
   part of: sulfur amino acid biosynthetic process [GO_REF:0000123]

14. cysteine-S-conjugate beta-lyase activity, enabled by STR3 [automatically integrated combinatorial: GO_REF:0000123]
   water + L-cystathionine dizwitterion => pyruvate + ammonium + L-homocysteine zwitterion [GO_REF:0000123]
   occurs in: cytosol [GO_REF:0000123]
   part of: sulfur amino acid biosynthetic process [GO_REF:0000123]

15. 5-methyltetrahydropteroyltriglutamate-homocysteine S-methyltransferase activity, enabled by MET6 [automatically integrated combinatorial: GO_REF:0000123]
   L-homocysteine zwitterion + 5-methyltetrahydropteroyltri-L-glutamate(4-) => L-methionine zwitterion + tetrahydropteroyltri-L-glutamate(4-) [GO_REF:0000123]
   occurs in: cytosol [GO_REF:0000123]
   part of: sulfur amino acid biosynthetic process [GO_REF:0000123]

16. methionine adenosyltransferase activity, enabled by SAM2 [automatically integrated combinatorial: GO_REF:0000123]
   L-methionine zwitterion + water + ATP(4-) => hydrogenphosphate + S-adenosyl-L-methionine zwitterion + diphosphoric acid [GO_REF:0000123]
   occurs in: cytosol [GO_REF:0000123]
   part of: sulfur amino acid biosynthetic process [GO_REF:0000123]

17. methionine adenosyltransferase activity, enabled by SAM1 [automatically integrated combinatorial: GO_REF:0000123]
   water + ATP(4-) + L-methionine zwitterion => diphosphoric acid + hydrogenphosphate + S-adenosyl-L-methionine zwitterion [GO_REF:0000123]
   occurs in: cytosol [GO_REF:0000123]
   part of: sulfur amino acid biosynthetic process [GO_REF:0000123]